Regulon: GalR regulon
Species: Desulfovibrio salexigens DSM 2638
Database: RegPrecise 3
Biological process: Galactose utilization
Effector: Galactose
Regulator family: LacI
Regulator locus tag: Desal_0506
Regulog: GalR - Desulfovibrionales
Regulator type: Transcription factor
Regulation mode: repressor
Size: 8 genes in 2 operons
Method: comparative genomics reconstruction; positions are relative to the first gene's start codon

Regulated operons:
Operon galT-Desal_0507
  Sites: TTCCGAAAACGTTTGCGGTT at -63 (score 6); TTGCACAATCGTTTGCAGAA at -39 (score 5.1)
  galT (Desal_0508): Galactose-1-phosphate uridylyltransferase (EC 2.7.7.12)
  Desal_0507: Galactokinase (EC 2.7.1.6)
Operon galR-galM-galA-galB-galC-galD
  Site: AATGGAAAAGGTTTTCGGTA at -101 (score 5.2)
  galR (Desal_0506): Galactose utilization transcriptional regulator GalR, LacI family
  galM (Desal_0505): Aldose 1-epimerase EC=5.1.3.3
  galA (Desal_0504): Predicted galactose-specific ABC transporter, ATP-binding component
  galB (Desal_0503): Predicted galactose-specific ABC transporter, periplasmic component
  galC (Desal_0502): Predicted galactose-specific ABC transporter, permease components
  galD (Desal_0501): Predicted galactose-specific ABC transporter, permease protein
